Netrin-mediated signaling events (part 2 of 2)
Source: NCI Pathway Interaction Database, through Pathway Commons. Organism: Homo sapiens.
These relations were computed from reaction records, so a cited paper may support only one of the underlying steps.

Binary relations derived from the pathway's reactions:
- MAP2K1 changes the state of MAPK1 [PMID 1330321, 1381507, 3287375, 7559390, 7651428, 7898932 and 983 more]; MAPK3 [PMID 1330321, 1381507, 1835084, 3287375, 7535768, 7559390 and 1109 more].
- MAP2K2 changes the state of MAPK1 [PMID 1330321, 1381507, 3287375, 7559390, 7651428, 7898932 and 154 more]; MAPK3 [PMID 1330321, 1381507, 1835084, 3287375, 7535768, 7559390 and 1099 more].
- NCK1 changes the state of CDC42 [PMID 8805223, 8990121, 11817894, 12874226, 14724572, 15005707 and 6 more]; TRIO [PMID 18212043].
- NTN1 changes the state of CDC42 [PMID 11817894, 14724572, 15005707, 15788770, 15897874, 16517730 and 3 more]; DAPK1 [PMID 15729359, 19386270, 19543238]; PIK3CA, PIK3R1 [PMID 11353842, 18469807]; PITPNA [PMID 16244667]; RAC1 [PMID 7627555, 9808620, 9860979, 10727406, 11257116, 11335711 and 39 more]; RHOA [PMID 9029085, 9600933, 10779358, 11443056, 11777936, 11779461 and 15 more]; TRIO [PMID 18212043].
- PAK1 changes the state of TRIO [PMID 18212043].
- PDGFB changes the state of ARFGAP1 [PMID 1708307, 8125934, 8316840, 8903320, 9115251, 9388229 and 14 more]; CALM1 [PMID 1708307, 8125934, 8316840, 8903320, 9115251, 9398617 and 19 more]; CALM2, CALM3 [PMID 1708307, 8125934, 8316840, 8903320, 9115251, 9398617 and 16 more]; CHN2 [PMID 1708307, 8125934, 8316840, 8903320, 9115251, 9398617 and 14 more]; HRAS [PMID 1371879, 1377053, 1379346, 1549362, 1569084, 1652056 and 212 more]; KRAS [PMID 1371879, 1377053, 1569084, 1708307, 1721591, 1898771 and 128 more]; NFATC2 [PMID 1708307, 8125934, 8316840, 8903320, 9115251, 9398617 and 14 more]; NRAS [PMID 1371879, 1377053, 1379346, 1569084, 1708307, 1721591 and 136 more]; PRKCA [PMID 1708307, 8125934, 8316840, 8319594, 8486706, 8903320 and 22 more]; PRKCB, PRKCG [PMID 1708307, 8125934, 8316840, 8319594, 8903320, 9115251 and 16 more]; PRKCD [PMID 1708307, 7935392, 8125934, 8316840, 8319594, 8903320 and 20 more]; PRKCE [PMID 1708307, 7737351, 8125934, 8316840, 8319594, 8486706 and 20 more]; PRKCH [PMID 1708307, 8125934, 8316840, 8319594, 8903320, 9115251 and 14 more]; PRKCQ [PMID 1708307, 3919143, 8125934, 8316840, 8319594, 8903320 and 20 more]; PRRT2 [PMID 1708307, 8125934, 8316840, 8903320, 9115251, 9398617 and 15 more]; RAC1 [PMID 1374684, 1381348, 1652056, 2466336, 2833705, 7543144 and 254 more]; RASGRP1 [PMID 1708307, 8125934, 8316840, 8903320, 9115251, 9398617 and 15 more]; RASGRP2 [PMID 1708307, 8125934, 8316840, 8903320, 9115251, 9398617 and 15 more]; RRAS [PMID 1708307, 8125934, 8316840, 8903320, 9115251, 9228027 and 22 more]; TRPC3 [PMID 1708307, 8125934, 8316840, 8903320, 9115251, 9398617 and 14 more].
- PDGFRB changes the state of ARFGAP1 [PMID 1708307, 8125934, 8316840, 8903320, 9115251, 9388229 and 14 more]; CALM1, CALM2, CALM3 [PMID 1708307, 8125934, 8316840, 8903320, 9115251, 9398617 and 16 more]; CHN2 [PMID 1708307, 8125934, 8316840, 8903320, 9115251, 9398617 and 14 more]; HRAS [PMID 1371879, 1377053, 1379346, 1549362, 1569084, 1652056 and 214 more]; KRAS [PMID 1371879, 1377053, 1569084, 1708307, 1721591, 1898771 and 128 more]; NFATC2 [PMID 1708307, 8125934, 8316840, 8903320, 9115251, 9398617 and 14 more]; NRAS [PMID 1371879, 1377053, 1379346, 1569084, 1708307, 1721591 and 136 more]; PRKCA [PMID 1708307, 8125934, 8316840, 8319594, 8486706, 8903320 and 22 more]; PRKCB, PRKCG [PMID 1708307, 8125934, 8316840, 8319594, 8903320, 9115251 and 16 more]; PRKCD [PMID 1708307, 7935392, 8125934, 8316840, 8319594, 8903320 and 20 more]; PRKCE [PMID 1708307, 7737351, 8125934, 8316840, 8319594, 8486706 and 20 more]; PRKCH [PMID 1708307, 8125934, 8316840, 8319594, 8903320, 9115251 and 14 more]; PRKCQ [PMID 1708307, 3919143, 8125934, 8316840, 8319594, 8903320 and 20 more]; PRRT2 [PMID 1708307, 8125934, 8316840, 8903320, 9115251, 9398617 and 15 more]; RAC1 [PMID 1374684, 1381348, 1652056, 2466336, 2833705, 7543144 and 254 more]; RASGRP1 [PMID 1708307, 8125934, 8316840, 8903320, 9115251, 9398617 and 15 more]; RASGRP2 [PMID 1708307, 8125934, 8316840, 8903320, 9115251, 9398617 and 15 more]; RRAS [PMID 1708307, 8125934, 8316840, 8903320, 9115251, 9228027 and 22 more]; TRPC3 [PMID 1708307, 8125934, 8316840, 8903320, 9115251, 9398617 and 14 more].
- PIK3CA changes the state of RAC1 [PMID 1374684, 1381348, 1652056, 2466336, 2833705, 7543144 and 277 more]; RHOA [PMID 1374684, 1381348, 2466336, 2833705, 7543144, 7624799 and 135 more].
- PIK3R1 changes the state of RAC1 [PMID 1372019, 1374684, 1381348, 1652056, 2466336, 2833705 and 351 more]; RHOA [PMID 1372019, 1374684, 1381348, 2466336, 2833705, 7479768 and 208 more].
- PITPNA changes the state of ARF6 [PMID 9417041, 11342560, 11481345, 16244667, 18094045]; CDC42 [PMID 1429634, 1439791, 1956381, 8798610, 8969170, 10523665 and 45 more]; DVL1, DVL2, DVL3, FZD5, LRP6, WNT3A [PMID 16244667, 18772438, 19561074]; HRAS [PMID 1549362, 2116237, 2121370, 2833817, 7637787, 7935405 and 27 more]; INS [PMID 14585928, 16244667]; IQSEC1 [PMID 16244667, 21795701]; ITGAV, ITGB3 [PMID 16244667]; PLD2 [PMID 7513150, 8530346, 9694811, 15282299, 16244667]; PSD [PMID 16244667, 18490450]; RRAS [PMID 8530488, 9235929, 10777492, 11812785, 16244667, 21067840]; SDC1, SDC2, SDCBP [PMID 16139226, 16244667]; TLN1, VCL [PMID 8632828, 16244667]; WASL [PMID 8625410, 8643625, 10219243, 10995437, 15788770, 16244667].
- Each of PLCB1, PLCB2, PLCB3 changes the state of ARFGAP1 [PMID 1319997, 1708307, 2558572, 3144974, 8125934, 8316840 and 21 more]; CALM1, CALM2, CALM3 [PMID 1319997, 1708307, 2558572, 3144974, 8125934, 8316840 and 23 more]; CHN2 [PMID 1319997, 1708307, 2558572, 3144974, 8125934, 8316840 and 21 more]; HRAS [PMID 1319997, 1379346, 1708307, 2558572, 3144974, 7637786 and 51 more]; KRAS [PMID 1319997, 1708307, 2558572, 3144974, 8125934, 8316840 and 23 more]; NFATC2 [PMID 1319997, 1708307, 2558572, 3144974, 8125934, 8316840 and 21 more]; NRAS [PMID 1319997, 1379346, 1708307, 2558572, 3144974, 8125934 and 31 more]; PRKCA [PMID 1319997, 1333955, 1374290, 1376928, 1599430, 1644792 and 68 more]; PRKCB [PMID 1319997, 1333955, 1374290, 1376928, 1599430, 1644792 and 60 more]; PRKCD [PMID 1319997, 1333955, 1374290, 1376928, 1599430, 1644792 and 69 more]; PRKCE [PMID 1319997, 1333955, 1374290, 1376928, 1599430, 1644792 and 60 more]; PRKCG [PMID 1319997, 1333955, 1374290, 1376928, 1599430, 1644792 and 51 more]; PRKCH [PMID 1319997, 1333955, 1374290, 1376928, 1599430, 1644792 and 48 more]; PRKCQ [PMID 1319997, 1333955, 1374290, 1376928, 1599430, 1644792 and 62 more]; PRRT2 [PMID 1319997, 1708307, 2558572, 3144974, 8125934, 8316840 and 22 more]; RASGRP1 [PMID 1319997, 1333955, 1374290, 1376928, 1599430, 1644792 and 63 more]; RASGRP2 [PMID 1319997, 1333955, 1374290, 1376928, 1599430, 1644792 and 57 more]; RRAS [PMID 1319997, 1708307, 2558572, 3144974, 8125934, 8316840 and 29 more]; TRPC3 [PMID 1319997, 1333955, 1374290, 1376928, 1599430, 1644792 and 58 more].
- PLCG1 changes the state of ARFGAP1 [PMID 1319997, 1708307, 2558572, 3144974, 8125934, 8316840 and 23 more]; CALM1, CALM2, CALM3 [PMID 1319997, 1708307, 2558572, 3144974, 8125934, 8316840 and 25 more]; CHN2 [PMID 1319997, 1708307, 2558572, 3144974, 8125934, 8316840 and 23 more]; HRAS [PMID 1319997, 1379346, 1708307, 2558572, 3144974, 7637786 and 53 more]; KRAS [PMID 1319997, 1708307, 2558572, 3144974, 8125934, 8316840 and 25 more]; NFATC2 [PMID 1319997, 1708307, 2558572, 3144974, 8125934, 8316840 and 23 more]; NRAS [PMID 1319997, 1379346, 1708307, 2558572, 3144974, 8125934 and 33 more]; PRKCA [PMID 1319997, 1333955, 1644792, 1708307, 2550068, 2558572 and 62 more]; PRKCB [PMID 1319997, 1333955, 1644792, 1708307, 2550068, 2558572 and 54 more]; PRKCD [PMID 1319997, 1333955, 1644792, 1708307, 2550068, 2558572 and 63 more]; PRKCE [PMID 1319997, 1333955, 1644792, 1708307, 2550068, 2558572 and 54 more]; PRKCG [PMID 1319997, 1333955, 1644792, 1708307, 2550068, 2558572 and 45 more]; PRKCH [PMID 1319997, 1333955, 1644792, 1708307, 2550068, 2558572 and 42 more]; PRKCQ [PMID 1319997, 1333955, 1644792, 1708307, 2550068, 2558572 and 56 more]; PRRT2 [PMID 1319997, 1708307, 2558572, 3144974, 8125934, 8316840 and 24 more]; RASGRP1 [PMID 1319997, 1333955, 1644792, 1708307, 2550068, 2558572 and 57 more]; RASGRP2 [PMID 1319997, 1333955, 1644792, 1708307, 2550068, 2558572 and 51 more]; RRAS [PMID 1319997, 1708307, 2558572, 3144974, 8125934, 8316840 and 31 more]; TRPC3 [PMID 1319997, 1333955, 1644792, 1708307, 2550068, 2558572 and 52 more].
- PLCG2 changes the state of ARFGAP1 [PMID 1319997, 1708307, 2558572, 3144974, 8125934, 8316840 and 21 more]; CALM1, CALM2, CALM3 [PMID 1319997, 1708307, 2558572, 3144974, 8125934, 8316840 and 23 more]; CHN2 [PMID 1319997, 1708307, 2558572, 3144974, 8125934, 8316840 and 21 more]; HRAS [PMID 1319997, 1379346, 1708307, 2558572, 3144974, 7637786 and 51 more]; KRAS [PMID 1319997, 1708307, 2558572, 3144974, 8125934, 8316840 and 23 more]; NFATC2 [PMID 1319997, 1708307, 2558572, 3144974, 8125934, 8316840 and 21 more]; NRAS [PMID 1319997, 1379346, 1708307, 2558572, 3144974, 8125934 and 31 more]; PRKCA [PMID 1319997, 1333955, 1334462, 1374290, 1376928, 1599430 and 71 more]; PRKCB [PMID 1319997, 1333955, 1334462, 1374290, 1376928, 1599430 and 63 more]; PRKCD [PMID 1319997, 1333955, 1334462, 1374290, 1376928, 1599430 and 72 more]; PRKCE [PMID 1319997, 1333955, 1334462, 1374290, 1376928, 1599430 and 63 more]; PRKCG [PMID 1319997, 1333955, 1374290, 1376928, 1599430, 1644792 and 51 more]; PRKCH [PMID 1319997, 1333955, 1374290, 1376928, 1599430, 1644792 and 48 more]; PRKCQ [PMID 1319997, 1333955, 1334462, 1374290, 1376928, 1599430 and 65 more]; PRRT2 [PMID 1319997, 1708307, 2558572, 3144974, 8125934, 8316840 and 22 more]; RASGRP1 [PMID 1319997, 1333955, 1334462, 1374290, 1376928, 1599430 and 66 more]; RASGRP2 [PMID 1319997, 1333955, 1334462, 1374290, 1376928, 1599430 and 60 more]; RRAS [PMID 1319997, 1708307, 2558572, 3144974, 8125934, 8316840 and 29 more]; TRPC3 [PMID 1319997, 1333955, 1334462, 1374290, 1376928, 1599430 and 61 more].
- PLD2 changes the state of MAPK1, MAPK3 [PMID 1330321, 7898932, 7992057, 8223433, 8226933, 8248196 and 69 more].
- Each of PRKCA, RHOA changes the state of MAPK1, MAPK3 [PMID 1330321, 7898932, 7992057, 8223433, 8226933, 8248196 and 70 more].
- PRKCQ changes the state of CAMK2A [PMID 1883394, 8125934, 9846481, 10677043, 10777564, 11287959 and 16 more]; MAPK1, MAPK3 [PMID 1330321, 1381507, 1883394, 7898932, 7992057, 8125934 and 88 more].
- PTK2 changes the state of RAC1 [PMID 7479768, 7627555, 7721814, 7753201, 8643598, 8810315 and 157 more]; RHOA [PMID 7479768, 7721814, 7753201, 8617235, 8643598, 8810315 and 90 more].
- RAC1 changes the state of RHOA [PMID 1374684, 1381348, 2466336, 2833705, 7543144, 7624799 and 135 more].
- SRC changes the state of ARFGAP1 [PMID 1708307, 8125934, 8316840, 8903320, 9115251, 9388229 and 14 more]; CALM1, CALM2, CALM3 [PMID 1708307, 8125934, 8316840, 8639568, 8903320, 9115251 and 21 more]; CHN2 [PMID 1708307, 8125934, 8316840, 8903320, 9115251, 9398617 and 15 more]; HRAS [PMID 1379346, 1549362, 1604323, 1652056, 1708307, 2116237 and 169 more]; KRAS [PMID 1604323, 1708307, 7542586, 7898932, 8125934, 8223433 and 82 more]; NFATC2 [PMID 1708307, 8125934, 8316840, 8903320, 9115251, 9398617 and 14 more]; NRAS [PMID 1379346, 1604323, 1708307, 7542586, 7898932, 8125934 and 87 more]; PRKCA [PMID 1334462, 1708307, 2196173, 8125934, 8316840, 8319594 and 26 more]; PRKCB [PMID 1334462, 1708307, 2196173, 8125934, 8316840, 8319594 and 20 more]; PRKCD [PMID 1334462, 1708307, 2196173, 7499357, 7935392, 8125934 and 103 more]; PRKCE [PMID 1334462, 1708307, 2196173, 7737351, 8125934, 8316840 and 25 more]; PRKCG [PMID 1708307, 8125934, 8316840, 8319594, 8903320, 9115251 and 16 more]; PRKCH [PMID 1708307, 8125934, 8316840, 8319594, 8903320, 9115251 and 14 more]; PRKCQ [PMID 1334462, 1708307, 2196173, 3919143, 8125934, 8316840 and 27 more]; PRRT2 [PMID 1708307, 8125934, 8316840, 8903320, 9115251, 9398617 and 15 more]; RAC1 [PMID 1374684, 1381348, 1652056, 2466336, 2833705, 7479768 and 323 more]; RASGRP1 [PMID 1334462, 1708307, 2196173, 8125934, 8316840, 8903320 and 21 more]; RASGRP2 [PMID 1334462, 1708307, 2196173, 8125934, 8316840, 8903320 and 21 more]; RRAS [PMID 1708307, 7997267, 8125934, 8316840, 8903320, 9032297 and 29 more]; TRPC3 [PMID 1334462, 1708307, 2196173, 8125934, 8316840, 8903320 and 19 more].
- SYK changes the state of ARFGAP1 [PMID 1319997, 1708307, 2558572, 3144974, 8125934, 8316840 and 21 more]; CALM1, CALM2, CALM3 [PMID 1319997, 1708307, 2558572, 3144974, 8125934, 8316840 and 23 more]; CHN2 [PMID 1319997, 1708307, 2558572, 3144974, 8125934, 8316840 and 21 more]; HRAS [PMID 1319997, 1379346, 1708307, 2558572, 3144974, 7637786 and 51 more]; KRAS [PMID 1319997, 1708307, 2558572, 3144974, 8125934, 8316840 and 27 more]; NFATC2 [PMID 1319997, 1708307, 2558572, 3144974, 8125934, 8316840 and 21 more]; NRAS [PMID 1319997, 1379346, 1708307, 2558572, 3144974, 8125934 and 31 more]; PRKCA [PMID 1319997, 1374290, 1376928, 1599430, 1705565, 1708307 and 48 more]; PRKCB [PMID 1319997, 1374290, 1376928, 1599430, 1705565, 1708307 and 39 more]; PRKCD [PMID 1319997, 1374290, 1376928, 1599430, 1705565, 1708307 and 38 more]; PRKCE [PMID 1319997, 1374290, 1376928, 1599430, 1705565, 1708307 and 38 more]; PRKCG [PMID 1319997, 1374290, 1376928, 1599430, 1705565, 1708307 and 35 more]; PRKCH [PMID 1319997, 1374290, 1376928, 1599430, 1705565, 1708307 and 32 more]; PRKCQ [PMID 1319997, 1374290, 1376928, 1599430, 1705565, 1708307 and 38 more]; PRRT2 [PMID 1319997, 1708307, 2558572, 3144974, 8125934, 8316840 and 22 more]; RASGRP1 [PMID 1319997, 1374290, 1376928, 1599430, 1705565, 1708307 and 40 more]; RASGRP2 [PMID 1319997, 1374290, 1376928, 1599430, 1705565, 1708307 and 34 more]; RRAS [PMID 1319997, 1708307, 2558572, 3144974, 8125934, 8316840 and 29 more]; TRPC3 [PMID 1319997, 1374290, 1376928, 1599430, 1705565, 1708307 and 36 more].
- TRIO changes the state of RAC1 [PMID 7479768, 7627555, 7721814, 7753201, 7980444, 8276860 and 201 more].
- TRPC3 changes the state of CAMK2A [PMID 1883394, 8125934, 9846481, 10677043, 10777564, 11287959 and 16 more]; MAPK1, MAPK3 [PMID 1330321, 1883394, 7898932, 7992057, 8125934, 8223433 and 84 more].
- UNC5B changes the state of DAPK1 [PMID 15729359, 19386270, 19543238]; PIK3CA, PIK3R1 [PMID 11353842, 18469807].
- VAV1 changes the state of ARFGAP1 [PMID 1708307, 8125934, 8316840, 8903320, 9115251, 9388229 and 14 more]; CALM1, CALM2, CALM3 [PMID 1708307, 8125934, 8316840, 8903320, 9115251, 9398617 and 16 more]; CHN2 [PMID 1708307, 8125934, 8316840, 8903320, 9115251, 9398617 and 14 more]; HRAS [PMID 1371879, 1377053, 1379346, 1549362, 1569084, 1652056 and 202 more]; KRAS [PMID 1371879, 1377053, 1569084, 1708307, 1721591, 1898771 and 117 more]; NFATC2 [PMID 1708307, 8125934, 8316840, 8903320, 9115251, 9398617 and 14 more]; NRAS [PMID 1371879, 1377053, 1379346, 1569084, 1708307, 1721591 and 125 more]; PRKCA [PMID 1374290, 1376928, 1599430, 1705565, 1708307, 2011584 and 47 more]; PRKCB [PMID 1374290, 1376928, 1599430, 1705565, 1708307, 2011584 and 38 more]; PRKCD [PMID 1374290, 1376928, 1599430, 1705565, 1708307, 2011584 and 47 more]; PRKCE [PMID 1374290, 1376928, 1599430, 1705565, 1708307, 2011584 and 38 more]; PRKCG [PMID 1374290, 1376928, 1599430, 1705565, 1708307, 2011584 and 28 more]; PRKCH [PMID 1374290, 1376928, 1599430, 1705565, 1708307, 2011584 and 25 more]; PRKCQ [PMID 1374290, 1376928, 1599430, 1705565, 1708307, 2011584 and 40 more]; PRRT2 [PMID 1708307, 8125934, 8316840, 8903320, 9115251, 9398617 and 15 more]; RAC1 [PMID 1372019, 1374684, 1381348, 1652056, 2466336, 2833705 and 385 more]; RASGRP1 [PMID 1374290, 1376928, 1599430, 1705565, 1708307, 2011584 and 41 more]; RASGRP2 [PMID 1374290, 1376928, 1599430, 1705565, 1708307, 2011584 and 35 more]; RRAS [PMID 1708307, 8125934, 8316840, 8903320, 9115251, 9228027 and 22 more]; TRPC3 [PMID 1374290, 1376928, 1599430, 1705565, 1708307, 2011584 and 36 more].
- YES1 changes the state of ARFGAP1 [PMID 1708307, 8125934, 8316840, 8903320, 9115251, 9388229 and 14 more]; CALM1, CALM2, CALM3 [PMID 1708307, 8125934, 8316840, 8903320, 9115251, 9398617 and 16 more]; CDC42 [PMID 11817894, 14724572, 15005707, 15788770, 15897874, 16517730 and 3 more]; CHN2 [PMID 1708307, 8125934, 8316840, 8903320, 9115251, 9398617 and 14 more]; HRAS [PMID 1379346, 1708307, 7637786, 7684828, 7828890, 8125934 and 44 more]; KRAS [PMID 1708307, 8125934, 8316840, 8903320, 9115251, 9398617 and 18 more]; NFATC2 [PMID 1708307, 8125934, 8316840, 8903320, 9115251, 9398617 and 14 more]; NRAS [PMID 1379346, 1708307, 8125934, 8316840, 8903320, 9115251 and 24 more]; PRKCA [PMID 1334462, 1708307, 2196173, 8125934, 8316840, 8319594 and 26 more]; PRKCB [PMID 1334462, 1708307, 2196173, 8125934, 8316840, 8319594 and 20 more]; PRKCD [PMID 1334462, 1708307, 2196173, 7499357, 7935392, 8125934 and 35 more]; PRKCE [PMID 1334462, 1708307, 2196173, 7737351, 8125934, 8316840 and 25 more]; PRKCG [PMID 1708307, 8125934, 8316840, 8319594, 8903320, 9115251 and 16 more]; PRKCH [PMID 1708307, 8125934, 8316840, 8319594, 8903320, 9115251 and 14 more]; PRKCQ [PMID 1334462, 1708307, 2196173, 3919143, 8125934, 8316840 and 27 more]; PRRT2 [PMID 1708307, 8125934, 8316840, 8903320, 9115251, 9398617 and 15 more]; RAC1 [PMID 1374684, 1381348, 2466336, 2833705, 7543144, 7624799 and 180 more]; RASGRP1 [PMID 1334462, 1708307, 2196173, 8125934, 8316840, 8903320 and 21 more]; RASGRP2 [PMID 1334462, 1708307, 2196173, 8125934, 8316840, 8903320 and 21 more]; RRAS [PMID 1708307, 7997267, 8125934, 8316840, 8903320, 9032297 and 26 more]; TRPC3 [PMID 1334462, 1708307, 2196173, 8125934, 8316840, 8903320 and 19 more].
- ZAP70 changes the state of ARFGAP1 [PMID 1708307, 8125934, 8316840, 8903320, 9115251, 9388229 and 14 more]; CALM1, CALM2, CALM3 [PMID 1708307, 1883394, 8125934, 8316840, 8903320, 9115251 and 31 more]; CAMK2A [PMID 1883394, 8125934, 9846481, 10677043, 10777564, 11287959 and 16 more]; CHN2 [PMID 1708307, 8125934, 8316840, 8903320, 9115251, 9398617 and 14 more]; HRAS [PMID 1379346, 1708307, 7637786, 7684828, 7828890, 8125934 and 44 more]; KRAS [PMID 1708307, 8125934, 8316840, 8903320, 9115251, 9398617 and 16 more]; MAPK1, MAPK3 [PMID 1330321, 1883394, 7898932, 7992057, 8125934, 8223433 and 84 more]; NFATC2 [PMID 1708307, 1883394, 8125934, 8316840, 8903320, 9115251 and 32 more]; NRAS [PMID 1379346, 1708307, 8125934, 8316840, 8903320, 9115251 and 24 more]; PRKCA [PMID 1708307, 1883394, 8125934, 8316840, 8319594, 8486706 and 37 more]; PRKCB [PMID 1708307, 1883394, 8125934, 8316840, 8319594, 8903320 and 33 more]; PRKCD [PMID 1708307, 1883394, 7935392, 8125934, 8316840, 8319594 and 37 more]; PRKCE [PMID 1708307, 7737351, 8125934, 8316840, 8319594, 8486706 and 20 more]; PRKCG [PMID 1708307, 1883394, 8125934, 8316840, 8319594, 8903320 and 31 more]; PRKCH [PMID 1708307, 8125934, 8316840, 8319594, 8903320, 9115251 and 14 more]; PRKCQ [PMID 1708307, 3919143, 8125934, 8316840, 8319594, 8903320 and 20 more]; PRRT2 [PMID 1708307, 1883394, 8125934, 8316840, 8903320, 9115251 and 30 more]; RASGRP1 [PMID 1708307, 8125934, 8316840, 8903320, 9115251, 9398617 and 15 more]; RASGRP2 [PMID 1708307, 1883394, 8125934, 8316840, 8903320, 9115251 and 30 more]; RRAS [PMID 1708307, 8125934, 8316840, 8903320, 9115251, 9228027 and 22 more]; TRPC3 [PMID 1708307, 8125934, 8316840, 8903320, 9115251, 9398617 and 14 more].
- Each of ARF6, ITGAV, ITGB3, PLD2, PRKCA, PRKCB, PRRT2, RHOA, SDC1, SDC2 controls phosphorylation of MAPK1, MAPK3 [PMID 1330321, 7898932, 7992057, 8223433, 8226933, 8248196 and 68 more].
- CDC42 controls phosphorylation of PAK1 [PMID 8107774, 10559936, 10793146, 11804587, 12213441, 12453877 and 6 more].
- DCC controls phosphorylation of FYN [PMID 15494732, 15494733, 15494734]; MAP1B [PMID 15186740]; MAP2K1, MAP2K2 [PMID 7706312, 7731720, 7898932, 8223433, 10327068, 11136732 and 8 more].
- FYN controls phosphorylation of AGAP2 [PMID 16841086, 18469807, 26001218].
- Each of KIRREL1, NPHS1, NPHS2, UNC5B controls phosphorylation of FYN [PMID 12668668, 15200416, 16543952, 17923684, 18469807].
- MAP2K1 controls phosphorylation of MAPK1 [PMID 1330321, 1381507, 7559390, 7651428, 7898932, 7992057 and 938 more]; MAPK3 [PMID 1330321, 1381507, 1835084, 7535768, 7559390, 7651428 and 1060 more].
- MAP2K2 controls phosphorylation of MAPK1 [PMID 1330321, 1381507, 7559390, 7651428, 7898932, 7992057 and 110 more]; MAPK3 [PMID 1330321, 1381507, 1835084, 7535768, 7559390, 7651428 and 1059 more].
- NTN1 controls phosphorylation of FYN [PMID 12668668, 15200416, 15494732, 15494733, 15494734, 16543952 and 2 more]; MAP1B [PMID 15186740]; MAP2K1, MAP2K2 [PMID 7706312, 7731720, 7898932, 8223433, 10327068, 11136732 and 8 more].
- PLCG1 controls phosphorylation of CAMK2A [PMID 10777564, 12367511, 12482967, 12771126, 15363394, 16014732].
- PTK2 controls phosphorylation of FYN [PMID 15494732, 15494733, 15494734].
- PITPNA catalyses a step that precedes the step catalysed by BLK, BLNK, BTK, CBL, FGR, FYN, HCK, ITK, KIRREL1, LYN, NPHS1, NPHS2, PLCG1, PLCG2, SYK, YES1, ZAP70 [PMID 1708307, 8125934, 8316840, 8903320, 9115251, 9398617 and 13 more]; GRAP2, LAT, LCK, LCP2, PDGFB, PDGFRB, SRC, VAV1 [PMID 1652056, 1708307, 7982920, 8052307, 8125934, 8316840 and 42 more]; HRAS, KRAS, NRAS [PMID 1652056, 7982920, 8052307, 9029085, 9307042, 9593664 and 24 more]; PIK3CA, PIK3R1 [PMID 1652056, 7982920, 8052307, 9029085, 9307042, 9593664 and 25 more]; PLCB1, PLCB2, PLCB3 [PMID 1328213, 1708307, 7683662, 8125934, 8316840, 8557676 and 23 more].
- Each of BLK, CBL, FGR, FYN, GRAP2, HCK, ITK, KIRREL1, LAT, LCK, LCP2, NPHS1, NPHS2, PDGFB, PDGFRB, SRC, VAV1, YES1, ZAP70 controls production of 1D-myo-inositol 1,4,5-trisphosphate [PMID 1708307, 8125934, 8316840, 8903320, 9115251, 9398617 and 13 more].
- Each of BLNK, BTK, LYN, SYK controls production of 1D-myo-inositol 1,4,5-trisphosphate [PMID 1319997, 1708307, 2558572, 3144974, 8125934, 8316840 and 20 more].
- Each of PLCB1, PLCB2, PLCB3 controls production of 1D-myo-inositol 1,4,5-trisphosphate [PMID 1319997, 1328213, 1708307, 2558572, 3144974, 7683662 and 35 more].
- PLCG1 controls production of 1D-myo-inositol 1,4,5-trisphosphate [PMID 1319997, 1708307, 2558572, 3144974, 7486687, 8050374 and 34 more].
- PLCG2 controls production of 1D-myo-inositol 1,4,5-trisphosphate [PMID 1319997, 1708307, 2558572, 3144974, 8125934, 8316840 and 28 more].
- Found in complexes with one another: DCC, FYN, NTN1, PTK2, UNC5C.
- Found in complexes with one another: BCAR1, DCC, FYN, NTN1, PTK2 [PMID 9148935, 11113628, 22291036].
- Found in complexes with one another: DCC, NTN1, PTK2, SRC, UNC5C [PMID 9148935, 11113628].
- Found in complexes with one another: DCC, NTN1, PTK2, UNC5C, YES1.
- Found in complexes with one another: DCC, DOCK1, ELMO1, NTN1 [PMID 12134158, 16025104].
- Found in complexes with one another: DCC, NCK1, NTN1, PAK1 [PMID 12034353].
- Found in complexes with one another: AGAP2, NTN1, UNC5B.
- Found in complexes with one another: DCC, MYO10, NTN1.
- Found in complexes with one another: DCC, NTN1, UNC5A.
- Found in complexes with one another: DCC, UNC5B.
- Found in complexes with one another: PIK3CA, PIK3R1 [PMID 10372961, 10508235, 11114738, 13678960, 14681455, 15689573 and 7 more].